M1 mAChR-TRPC6-PKC complex
Rattus norvegicus, CORUM

Complex constitutes only after stimulation of M1 mAChRs with carbachol. The results of the examinations of the time course of these associations suggest that M1 mAChRs and PKC associate with TRPC6 channels at the same time or slightly earlier than FKBP12, calcineurin, and calmodulin and that the later proteins remain in the TRPC6 complex after M1 mAChRs and PKC have disappeared. Maximal association of M1 mAChRs and PKC with TRPC6 channels occurs ~2 min after the addition of carbachol. The authors didn't describe the specific isoform of protein kinase C.

Functions: protein phosphorylation; cation transport; channel activity; G-protein coupled acetylcholine receptor signaling pathway
Purification: coimmunoprecipitation
Reference: PMID 15994335

Subunits (3):
- Prkca (protein kinase C, alpha): Protein kinase C alpha type
- Chrm1 (cholinergic receptor, muscarinic 1): Muscarinic acetylcholine receptor M1
- trp6B: Transient receptor potential Ca2+ channel 6B
